Olfr623 (MGI:MGI:3030457)
GO-CAM causal activity model. Organism: Mus musculus.

Annotated activities:
- Or51b6b acts causally upstream of or within sensory perception of smell [PMID 14611657]
- Or51b6b acts causally upstream of or within G protein-coupled receptor signaling pathway [PMID 14611657]
- Or51b6b has olfactory receptor activity [PMID 14611657]
Other statements:
- Or51b6b (located in membrane) [PMID 14611657]